Reaction: (S)-DNPA <=> 6-Deoxydihydrokalafungin
KEGG reaction R06695

Equation:
(S)-DNPA <=> 6-Deoxydihydrokalafungin

Compounds:
  (S)-DNPA (C12434, C16H14O5)
  6-Deoxydihydrokalafungin (C12435, C16H16O5)

Substrate-product pairs:
  (S)-DNPA / 6-Deoxydihydrokalafungin (RC02067)

Pathways:
  Biosynthesis of type II polyketide products (map01057)
  Metabolic pathways (map01100)
  Biosynthesis of secondary metabolites (map01110)

Modules:
  Dihydrokalafungin biosynthesis, octaketide => dihydrokalafungin (M00779)

Orthologs:
  enoyl reductase (actVI2, K14628)
  enoyl reductase (actVI4, K14629)

Comment:
  Enoyl reductase, actVI-ORF2+actVI-ORF4 med-ORF9+med-ORF29
